Relations of Homo sapiens TNKS in Comparative Toxicogenomics Database, through Pathway Commons
Pathway Commons computed the links between genes from records about chemicals. Many just mean that two genes share a chemical or a treatment in the cited papers.

TNKS has its expression controlled by BRCA1 [PMID 25522274]; INS [PMID 28628672]; NOG [PMID 27188386].
TNKS has its state changed by AQP7 [PMID 11972053, 32406909]; AQP9 [PMID 11972053, 19341753, 32406909]; AS3MT [PMID 28537708, 32406909]; CTSL [PMID 23968587, 32406909]; GSTO1 [PMID 16930657, 32406909]; PNP [PMID 12928150, 19248796, 32406909]; SLCO1B1 [PMID 16479312, 32406909].
TNKS is affected by 3-isobutyl-1-methyl-7H-xanthine [PMID 28628672]; 4,4'-sulfonyldiphenol [PMID 28628672]; CGP 52608 [PMID 28238834]; Delta(9)-tetrahydrocannabinol [PMID 29691375]; Lactic Acid [PMID 30851411]; N(alpha)-methyl-L-tryptophan [PMID 31054353]; Resveratrol [PMID 23557933]; XAV939 [PMID 22297980, 24900770, 28001384]; acrolein [PMID 32699268, 32845096]; alpha-pinene [PMID 32699268]; arsenite(3-) [PMID 23974009, 32406909]; bisphenol A [PMID 26063408, 29097150, 29275510]; butanal [PMID 26079696]; cobalt dichloride [PMID 19320972]; copper(II) sulfate [PMID 19549813]; curcumin [PMID 26409325]; cyclosporin A [PMID 25562108]; dexamethasone [PMID 28628672]; dorsomorphin [PMID 27188386]; doxorubicin [PMID 29803840]; ethyl methanesulfonate [PMID 23649840]; indometacin [PMID 28628672]; methyl methanesulfonate [PMID 23649840]; ozone [PMID 32699268, 32845096, 35430440]; quercetin [PMID 21632981].
TNKS is affected by sunitinib [PMID 31533062]; urethane [PMID 28818685]; valproic acid [PMID 23179753, 25979313, 26272509, 27188386, 28001369, 29154799]; volatile organic compound [PMID 32699268]; xylitol [PMID 32275922].
TNKS is in a complex with G3BP1; KIFC1; NUMA1; RORA.